EGR3: innate immunity interactions
Curated in InnateDB. Organism: Homo sapiens.

Complex of 4 interactors (physical association; EGR1 dna, IL4 dna). electrophoretic mobility supershift assay, T cell, T-lymphocyte cell line, PMID 19915002
EGR3 interacts with CD40LG (physical association; CD40LG dna). chromatin immunoprecipitation assays, T cell, peripheral blood, PMID 16393964
EGR3 interacts with Cd40lg (physical association; Cd40lg dna). electrophoretic mobility supershift assay, T cell, T-lymphocyte cell line, PMID 11254715